NrdR regulon
Magnetospirillum magneticum AMB-1, RegPrecise 3

Biological process: Deoxyribonucleotide biosynthesis
Effector: Deoxyribonucleotides
Regulator family: NrdR
Regulator locus tag: amb0919, amb2074, amb2340
Regulog: NrdR - Rhodospirillales
Regulator type: Transcription factor
Regulation mode: repressor
Size: 1 genes in 1 operons
Method: comparative genomics reconstruction; positions are relative to the first gene's start codon

Regulated operons:
Operon nrdJ
  Sites: ACACAATATGATGTGA at -131 (score 4.1); CCACTAGATATTGTGG at -47 (score 5.5)
  nrdJ (amb2746): Ribonucleotide reductase of class II (coenzyme B12-dependent) (EC 1.17.4.1)
